taxifolin 8-monooxygenase
EC 1.14.13.19
Class: Oxidoreductases > Acting on paired donors, with incorporation or reduction of molecular oxygen > With NADH or NADPH as one donor, and incorporation of one atom of oxygen into the other donor
Systematic name: taxifolin,NAD(P)H:oxygen oxidoreductase (8-hydroxylating)
Also called: taxifolin hydroxylase

Reaction
* taxifolin + NAD(P)H + H+ + O2 = 2,3-dihydrogossypetin + NAD(P)+ + H2O

Reactions in KEGG
* Taxifolin + Oxygen + NADH + H+ <=> 2,3-Dihydrogossypetin + NAD+ + H2O (R03637)
* Taxifolin + Oxygen + NADPH + H+ <=> 2,3-Dihydrogossypetin + NADP+ + H2O (R03638)

Substrates
* taxifolin; NADH; NADPH; H+; O2

Products
* 2,3-dihydrogossypetin; NAD+; NADP+; H2O

Comment
* A flavoprotein, converting a flavanol into a flavanone. Also acts on fustin, but not on catechin, quercetin or mollisacidin.

History
* EC 1.14.13.19 created 1976

References
* Jeffrey AM et al. The bacterial degradation of flavonoids. Hydroxylation of the A-ring of taxifolin by a soil pseudomonad. Biochem J 130:373-81 (1972) PMID:4146277
